SynGO synapse annotation of Scamp5
Organism: Rattus norvegicus
Type: Gene Ontology causal activity model
Rationale: The paper tests the effect of SCAMP5 knock-down on SV recycling and endocytosis. Rat hippocampal neurons were cotransfected with vGpH (a vesicular glutamate transporter-1 fused with pHluorin), and shRNA against SCAMP5. Figure 3 describes the endocytosis of SVs following 300 APs at 10 Hz, as monitored by following the vGpH signal, and demonstrates that endocytosis is slowed in the knock-down neurons. The effect can be rescued by the re-expression of SCAMP5. Figure 4 shows that the knock-down of SCAMP5 impairs endocytosis during stimulation. The neurons are stimulated by an AP train (300 APs at 10 Hz) to evaluate exocytosis, and, following recovery, by a train of 1200 APs at 10 Hz in the presence of Bafilomycin A1 (blocking SV reacidification following exocytosis), to evaluate the size of the recycling SV pool. This experiment demonstrates that the ratio of Endocytosis to exocytosis is lower in SCAMP5 KD neurons, suggesting that the fraction of the released SVs that undergoes endocytosis during the stimulation is lower than in the WT controls. The effect was fully rescued by the re-expression of SCAMP5.. Experimental description: Neuron culture and transfection. Hippocampal neurons derived from embryonic day 18 Sprague Dawley fetal rats of either sex were prepared as described previously
Gene products: Scamp5

Annotated activities:
1. activity of Scamp5 [RNAi, cell-based assay, genetically encoded fluorescent electrophysiology assay: PMID 25057210]
   part of: regulation of synaptic vesicle endocytosis (occurs in hippocampal formation) [PMID 25057210]